MNXR135427: R05491

Reaction: m-xylene (MNXM3300) + O2 (MNXM735438) + Reduced rubredoxin (MNXM739110) = 3-methylbenzyl alcohol (MNXM3486) + Oxidized rubredoxin (MNXM739058) + H2O (WATER)
Not balanced or not checked.
Compounds:
- m-xylene (MNXM3300; chebi:28488), C8H10, charge 0, SMILES CC1=CC=CC(C)=C1
- O2 (MNXM735438; chebi:15379), O2, charge 0, SMILES O=O
- Reduced rubredoxin (MNXM739110; seedM:cpd11651)
- 3-methylbenzyl alcohol (MNXM3486; chebi:27995), C8H10O, charge 0, SMILES CC1=CC=CC(CO)=C1
- Oxidized rubredoxin (MNXM739058; seedM:cpd11681)
- H2O (WATER; mnx:WATER), H2O, charge 0, SMILES [H]O[H]
EC numbers: 1.14.15.-

The same reaction in each source database:
- ModelSEED rxn06924 (R05491): O2 + m-Xylene + Reduced rubredoxin = H2O + 3-methylbenzylalcohol + Oxidized rubredoxin
